felinine and 3-methyl-3-sulfanylbutan-1-ol biosynthesis

5 reactions in ModelSEED biochemistry, ordered through shared intermediates.

1. unnamed reaction (rxn44226): H2O + 3-(glutathion-S-yl)-(3-methyl)butanol <=> L-Glutamate + 3-methylbutanol-cysteinylglycine. dG'0 -3.6 +/- 0.7 kcal/mol (eQuilibrator)
2. unnamed reaction (rxn42473): H2O + 3-methylbutanol-cysteinylglycine <=> Glycine + S-(4-hydroxy-1-methylpentanyl)-L-cysteine. dG'0 -2.4 +/- 0.6 kcal/mol (eQuilibrator)
3. unnamed reaction (rxn41310): S-(4-hydroxy-1-methylpentanyl)-L-cysteine <=> Dehydroalanine + 3-mercapto-3-methyl-1-butanol
4. unnamed reaction (rxn41492): Dehydroalanine <=> 2-iminopropanoate. dG'0 0.0 +/- 0.0 kcal/mol (eQuilibrator)
5. unnamed reaction (rxn44493): NH3 + Pyruvate => H2O + 2-iminopropanoate

Classes: Sulfur-Containing Secondary Compound Biosynthesis; Secondary Metabolite Biosynthesis